# glucose PTS system EIICBA or EIICB component
KEGG ortholog K20118
Symbol: ptsG, glcA, glcB
EC: 2.7.1.199

[Reactions catalysed]
* Protein N(pi)-phospho-L-histidine + D-Glucose <=> Protein histidine + alpha-D-Glucose 6-phosphate (R02738)

[Pathways]
* Glycolysis / Gluconeogenesis (map00010)
* Amino sugar and nucleotide sugar metabolism (map00520)
* Metabolic pathways (map01100)
* Phosphotransferase system (PTS) (map02060)

[Functional classification]
* KEGG Orthology (KO) > Brite Hierarchies > Protein families: signaling and cellular processes > Transporters
* Enzymes > 2. Transferases > 2.7  Transferring phosphorus-containing groups > 2.7.1  Phosphotransferases with an alcohol group as acceptor > 2.7.1.199  protein-Npi-phosphohistidine---D-glucose phosphotransferase
* Transporters > Phosphotransferase system (PTS) > Enzyme II > Glucose-specific II component

[Genes in model organisms]
* Bacillus subtilis subsp. subtilis 168: ptsG

[Cross-references]
* COG: COG1263 COG1264 COG2190
* GO: 0005355 0008982
* TC: 4.A.1.1.9 4.A.1.1.13 4.A.1.1.14

[References]
* Gonzy-Treboul G et al. The glucose permease of the phosphotransferase system of Bacillus subtilis: evidence for IIGlc and IIIGlc domains. Mol Microbiol 5:1241-9 (1991) PMID:1956301
* Christiansen I and Hengstenberg W. Staphylococcal phosphoenolpyruvate-dependent phosphotransferase system--two highly similar glucose permeases in Staphylococcus carnosus with different glucoside specificity: protein engineering in vivo? Microbiology 145 ( Pt 10):2881-9 (1999) doi:10.1099/00221287-145-10-2881
